Compound: AGP
KEGG compound C17481
Also called: Cell wall-AG; Arabinogalactan-peptidoglycan

## Reactions
Trehalose monomycolate + AGP <=> alpha,alpha-Trehalose + mAGP (R13278, EC 2.3.1.-)

## Pathways
Arabinogalactan biosynthesis - Mycobacterium (map00572)
Metabolic pathways (map01100)

## Cross-references
PubChem: 497619660
